Target: SPP1
Organism: Homo sapiens
Identifier: P10451
Protein name: Osteopontin

Regulation collected from pathway and interaction resources:
- FAM20C (Extracellular serine/threonine protein kinase FAM20C) inhibits SPP1 [HINT, IntAct, SIGNOR; PMID 22582013, 26091039, 25789606, 34433585]
- MMP3 (Stromelysin-1) activates SPP1 [HPRD, SIGNOR; PMID 11375993, 25545242]
- MMP7 (Matrilysin) activates SPP1 [HPRD, SIGNOR; PMID 11375993, 25545242]
- ALPL (Alkaline phosphatase, tissue-nonspecific isozyme) inhibits SPP1 [SIGNOR; PMID 23427088]
- CSNK2A1 (Casein kinase II subunit alpha) acts on SPP1 [HPRD, PhosphoPoint, iPTMnet; PMID 8663267]
- CSNK2A2 (Casein kinase II subunit alpha') acts on SPP1 [HPRD, PhosphoPoint, iPTMnet; PMID 8663267]
- HNF1B (Hepatocyte nuclear factor 1-beta) acts on SPP1 [SPIKE; PMID 16297991]
- PRKCA (Protein kinase C alpha type) acts on SPP1 [HPRD, PhosphoPoint, PhosphoSite, iPTMnet; PMID 8663267]
- PRKG1 (cGMP-dependent protein kinase 1) acts on SPP1 [HPRD, PhosphoPoint, iPTMnet; PMID 8663267]
- Signalling regulators without a cited paper, each activates SPP1: AR, BMP1, CSF1, FGF1, FGF10, FGF11, FGF12, FGF13, FGF14, FGF16, FGF17, FGF18, FGF19, FGF2, FGF20, FGF21, FGF22, FGF23, FGF3, FGF4, FGF5, FGF6, FGF7, FGF8, FGF9, FGFR1, FGFR2, FGFR3, FGFR4, IFNG, MMP9, NR4A2, RET, SDC2, TGFB1, TP53 [Wang]
- Signalling regulators without a cited paper, each inhibits SPP1: BRMS1, CALCA, HDAC3, PPARG [Wang]
- FOSB+JUN complex induces transcription of SPP1 [ExTRI, NTNU.Curated, TFactS; PMID 12200434, 12815619, 12970113, 14985105, 15557322, 15790955, 16491116, 17360982, 17363560, 17413042, 20339243, 20427276, 20587945, 20609221, 20965237, 21257959, 21276840, 21467818, 23085633, 24240095]
- FOSB+JUNB complex induces transcription of SPP1 [ExTRI, NTNU.Curated, TFactS; PMID 12200434, 12815619, 12970113, 14985105, 15557322, 15790955, 16491116, 17360982, 17363560, 17413042, 20339243, 20427276, 20587945, 20609221, 20965237, 21257959, 21276840, 21467818, 23085633, 24240095]
- FOSB+JUND complex induces transcription of SPP1 [ExTRI, NTNU.Curated, TFactS; PMID 12200434, 12815619, 12970113, 14985105, 15557322, 15790955, 16491116, 17360982, 17363560, 17413042, 20339243, 20427276, 20587945, 20609221, 20965237, 21257959, 21276840, 21467818, 23085633, 24240095]
- FOSL1+JUN complex induces transcription of SPP1 [ExTRI, NTNU.Curated, TFactS; PMID 12200434, 12815619, 12970113, 14985105, 15557322, 15790955, 16491116, 17360982, 17363560, 17413042, 20339243, 20427276, 20587945, 20609221, 20965237, 21257959, 21276840, 21467818, 23085633, 24240095]
- FOSL1+JUNB complex induces transcription of SPP1 [ExTRI, NTNU.Curated, TFactS; PMID 12200434, 12815619, 12970113, 14985105, 15557322, 15790955, 16491116, 17360982, 17363560, 17413042, 20339243, 20427276, 20587945, 20609221, 20965237, 21257959, 21276840, 21467818, 23085633, 24240095]
- FOSL1+JUND complex induces transcription of SPP1 [ExTRI, NTNU.Curated, TFactS; PMID 12200434, 12815619, 12970113, 14985105, 15557322, 15790955, 16491116, 17360982, 17363560, 17413042, 20339243, 20427276, 20587945, 20609221, 20965237, 21257959, 21276840, 21467818, 23085633, 24240095]
- FOSL2+JUN complex induces transcription of SPP1 [ExTRI, NTNU.Curated, TFactS; PMID 12200434, 12815619, 12970113, 14985105, 15557322, 15790955, 16491116, 17360982, 17363560, 17413042, 20339243, 20427276, 20587945, 20609221, 20965237, 21257959, 21276840, 21467818, 23085633, 24240095]
- FOSL2+JUNB complex induces transcription of SPP1 [ExTRI, NTNU.Curated, TFactS; PMID 12200434, 12815619, 12970113, 14985105, 15557322, 15790955, 16491116, 17360982, 17363560, 17413042, 20339243, 20427276, 20587945, 20609221, 20965237, 21257959, 21276840, 21467818, 23085633, 24240095]
- FOSL2+JUND complex induces transcription of SPP1 [ExTRI, NTNU.Curated, TFactS; PMID 12200434, 12815619, 12970113, 14985105, 15557322, 15790955, 16491116, 17360982, 17363560, 17413042, 20339243, 20427276, 20587945, 20609221, 20965237, 21257959, 21276840, 21467818, 23085633, 24240095]
- FOS+JUN complex induces transcription of SPP1 [ExTRI, NTNU.Curated, TFactS; PMID 12200434, 12815619, 12970113, 14985105, 15557322, 15790955, 16491116, 17360982, 17363560, 17413042, 20339243, 20427276, 20587945, 20609221, 20965237, 21257959, 21276840, 21467818, 23085633, 24240095]
- FOS+JUNB complex induces transcription of SPP1 [ExTRI, NTNU.Curated, TFactS; PMID 12200434, 12815619, 12970113, 14985105, 15557322, 15790955, 16491116, 17360982, 17363560, 17413042, 20339243, 20427276, 20587945, 20609221, 20965237, 21257959, 21276840, 21467818, 23085633, 24240095]
- FOS+JUND complex induces transcription of SPP1 [ExTRI, NTNU.Curated, TFactS; PMID 12200434, 12815619, 12970113, 14985105, 15557322, 15790955, 16491116, 17360982, 17363560, 17413042, 20339243, 20427276, 20587945, 20609221, 20965237, 21257959, 21276840, 21467818, 23085633, 24240095]
- JUN complex induces transcription of SPP1 [ExTRI, NTNU.Curated, TFactS; PMID 12200434, 12815619, 12970113, 14985105, 15557322, 15790955, 16491116, 17360982, 17363560, 17413042, 20339243, 20427276, 20587945, 20609221, 20965237, 21257959, 21276840, 21467818, 23085633, 24240095]
- JUNB complex induces transcription of SPP1 [ExTRI, NTNU.Curated, TFactS; PMID 12200434, 12815619, 12970113, 14985105, 15557322, 15790955, 16491116, 17360982, 17363560, 17413042, 20339243, 20427276, 20587945, 20609221, 20965237, 21257959, 21276840, 21467818, 23085633, 24240095]
- JUNB+JUND complex induces transcription of SPP1 [ExTRI, NTNU.Curated, TFactS; PMID 12200434, 12815619, 12970113, 14985105, 15557322, 15790955, 16491116, 17360982, 17363560, 17413042, 20339243, 20427276, 20587945, 20609221, 20965237, 21257959, 21276840, 21467818, 23085633, 24240095]
- JUND complex induces transcription of SPP1 [ExTRI, NTNU.Curated, TFactS; PMID 12200434, 12815619, 12970113, 14985105, 15557322, 15790955, 16491116, 17360982, 17363560, 17413042, 20339243, 20427276, 20587945, 20609221, 20965237, 21257959, 21276840, 21467818, 23085633, 24240095]
- JUN+JUNB complex induces transcription of SPP1 [ExTRI, NTNU.Curated, TFactS; PMID 12200434, 12815619, 12970113, 14985105, 15557322, 15790955, 16491116, 17360982, 17363560, 17413042, 20339243, 20427276, 20587945, 20609221, 20965237, 21257959, 21276840, 21467818, 23085633, 24240095]
- JUN+JUND complex induces transcription of SPP1 [ExTRI, NTNU.Curated, TFactS; PMID 12200434, 12815619, 12970113, 14985105, 15557322, 15790955, 16491116, 17360982, 17363560, 17413042, 20339243, 20427276, 20587945, 20609221, 20965237, 21257959, 21276840, 21467818, 23085633, 24240095]
- RUNX2 (Runt-related transcription factor 2) induces transcription of SPP1 [ExTRI, GEREDB, NTNU.Curated, SIGNOR, TFactS; PMID 11331591, 14506237, 16195230, 16670084, 18410224, 19259985, 19649655, 19903460, 19915614, 20713445, 21455926, 23644099, 9794229]
- JUN (Transcription factor Jun) induces transcription of SPP1 [ExTRI, NTNU.Curated, RegNetwork, TFactS, TRED, DoRothEA confidence A; PMID 14990565, 15557322, 15790955, 16491116, 17360982, 19880446, 20339243, 21467818]
- VDR (Vitamin D3 receptor) induces transcription of SPP1 [ExTRI, GEREDB, NTNU.Curated, TFactS; PMID 16195230, 20227497, 20713445, 23644099, 7705332, 7981122, 8119880]
- SMAD1 (SMAD family member 1) induces transcription of SPP1 [ExTRI, GEREDB, GOA, RegNetwork, TFactS, TRED, DoRothEA confidence A; PMID 10625647, 14672939, 19664780, 20965237, 21276840, 21467818]
- CREB1 (Cyclic AMP-responsive element-binding protein 1) induces transcription of SPP1 [ExTRI, NTNU.Curated, TFactS, DoRothEA confidence D; PMID 17413042, 20587945, 20965237, 21276840, 21467818]
- ESR1 (Estrogen receptor) induces transcription of SPP1 [ExTRI, NTNU.Curated; PMID 10428965, 11522780, 12761896, 18234909, 9869301]
- DLX5 (Homeobox protein DLX-5) induces transcription of SPP1 [SIGNOR, TFactS; PMID 17335796, 20587945, 20965237, 21276840]
- ESRRA (Steroid hormone receptor ERR1) induces transcription of SPP1 [ExTRI, GEREDB, GOA, NTNU.Curated; PMID 10428965, 18234909, 19462000, 23680656]
- FOS (Protein c-Fos) induces transcription of SPP1 [ExTRI, NTNU.Curated, PAZAR, DoRothEA confidence D; PMID 15790955, 16491116, 17360982, 17413042]
- USF1 (Upstream stimulatory factor 1) induces transcription of SPP1 [ExTRI, GEREDB, NTNU.Curated; PMID 10413606, 12200434, 15557322, 18307922]
- ETS1 (Protein C-ets-1) induces transcription of SPP1 [ExTRI, NTNU.Curated, RegNetwork, TFactS, TRED, DoRothEA confidence D; PMID 16670084, 8635216, 9794229]
- SP1 (Transcription factor Sp1) induces transcription of SPP1 [ExTRI, RegNetwork, TRED, TRRUST, DoRothEA confidence A; PMID 11126367, 17689681, 24240095]
- CTNNB1 (Catenin beta-1) induces transcription of SPP1 [Pavlidis2021, TFactS; PMID 19213727, 21772333]
- EGR1 (Early growth response protein 1) induces transcription of SPP1 [ExTRI, KEGG, NTNU.Curated, PAZAR, DoRothEA confidence A; PMID 19557503, 20417179]
- EP300 (Histone acetyltransferase p300) induces transcription of SPP1 [TFactS; PMID 20339243, 21467818]
- ERG (Transcriptional regulator ERG) induces transcription of SPP1 [ExTRI, NTNU.Curated, SIGNOR, TRRUST, DoRothEA confidence D; PMID 21669963, 23093599]
- ETS2 (Protein C-ets-2) induces transcription of SPP1 [ExTRI, NTNU.Curated, RegNetwork, SIGNOR, TRED, DoRothEA confidence D; PMID 10854070, 11175361]
- GLI1 (Transcription activator GLI1) induces transcription of SPP1 [Pavlidis2021, TFactS, DoRothEA confidence D; PMID 11719506, 19556240]
- HDAC1 (Histone deacetylase 1) represses transcription of SPP1 [TRRUST; PMID 20609221, 22422937]
- HNF1A (Hepatocyte nuclear factor 1-alpha) induces transcription of SPP1 [ExTRI, GEREDB, NTNU.Curated; PMID 11522780, 19901966]
- HOXA9 (Homeobox protein Hox-A9) represses transcription of SPP1 [ExTRI, NTNU.Curated, TFactS; PMID 11042172, 21294585]
- HTATIP2 (Protein HTATIP2) represses transcription of SPP1 [ExTRI, TRRUST; PMID 18537194, 19349353]
- LEF1 (Lymphoid enhancer-binding factor 1) induces transcription of SPP1 [ExTRI, GEREDB, NTNU.Curated, RegNetwork, TRED, DoRothEA confidence D; PMID 14990565, 19901966]
- MYB (Transcriptional activator Myb) induces transcription of SPP1 [ExTRI, HTRI, HTRIdb, DoRothEA confidence D; PMID 18459127, 21190594]
- POU2F1 (POU domain, class 2, transcription factor 1) induces transcription of SPP1 [ExTRI, GEREDB, NTNU.Curated, RegNetwork, TRED, TRRUST, DoRothEA confidence A; PMID 11126367, 12650610]
- POU5F1 (POU domain, class 5, transcription factor 1) induces transcription of SPP1 [ExTRI, GEREDB, NTNU.Curated, TFactS, TRRUST, DoRothEA confidence D; PMID 11891324, 9649510]
- PPARG (Peroxisome proliferator-activated receptor gamma) represses transcription of SPP1 [ExTRI, GEREDB, NTNU.Curated; PMID 11426586, 11861425]
- SMAD3 (SMAD family member 3) induces transcription of SPP1 [ExTRI, NTNU.Curated, TFactS; PMID 11042172, 21294585]
- SMAD4 (SMAD family member 4) induces transcription of SPP1 [ExTRI, NTNU.Curated, TFactS; PMID 11042172, 21294585]
- TFCP2 (Alpha-globin transcription factor CP2) induces transcription of SPP1 [GEREDB, TRRUST, DoRothEA confidence D; PMID 20404171, 21703197]
- CEBPA (CCAAT/enhancer-binding protein alpha) induces transcription of SPP1 [DoRothEA-A, ExTRI, GEREDB, HTRI, HTRIdb, NTNU.Curated, PAZAR, TRRUST, DoRothEA confidence A; PMID 14712233]
- ETV4 (ETS translocation variant 4) induces transcription of SPP1 [ExTRI, NTNU.Curated, RegNetwork, TRED, DoRothEA confidence D; PMID 14990565]
- FOXD3 (Forkhead box protein D3) induces transcription of SPP1 [ExTRI, NTNU.Curated, TRRUST, DoRothEA confidence D; PMID 11891324]
- ING4 (Inhibitor of growth protein 4) represses transcription of SPP1 [TRRUST; PMID 17848618]
- NOTCH1 (Neurogenic locus notch homolog protein 1) represses transcription of SPP1 [GOA; PMID 19695258]
- NR3C1 (Glucocorticoid receptor) induces transcription of SPP1 [TRRUST, DoRothEA confidence D; PMID 11126367]
- POU2F2 (POU domain, class 2, transcription factor 2) induces transcription of SPP1 [RegNetwork, TRED, TRRUST, DoRothEA confidence A; PMID 11126367]
- PPARA (Peroxisome proliferator-activated receptor alpha) represses transcription of SPP1 [ExTRI, GEREDB, NTNU.Curated; PMID 17360982]
- RBPJ (Recombining binding protein suppressor of hairless) induces transcription of SPP1 [TFactS; PMID 16195230]
- RUNX3 (Runt-related transcription factor 3) represses transcription of SPP1 [ExTRI, NTNU.Curated; PMID 23774402]
- SMAD2 (SMAD family member 2) induces transcription of SPP1 [TFactS; PMID 11042172]
- SOX2 (Transcription factor SOX-2) represses transcription of SPP1 [GEREDB, TFactS; PMID 9649510]
- SOX9 (Transcription factor SOX-9) represses transcription of SPP1 [ExTRI, NTNU.Curated; PMID 22046352]
- TBX3 (T-box transcription factor TBX3) represses transcription of SPP1 [ExTRI, NTNU.Curated; PMID 21455926]
- TCF7L2 (Transcription factor 7-like 2) induces transcription of SPP1 [Pavlidis2021; PMID 21772333]
- hsa-miR-181b-5p targets the mRNA of SPP1 [miRTarBase; PMID 27192552]
- hsa-miR-26a-5p targets the mRNA of SPP1 [miRTarBase; PMID 35246197]
- hsa-miR-299-5p targets the mRNA of SPP1 [miRTarBase; PMID 19538464]
- Small molecules without a cited paper, each acts on SPP1: 444795 [CancerDrugsDB]
- Phosphorylation at Ser148 by CSNK2A1 [KEA; PMID 8663267]; CSNK2A2 [KEA; PMID 8663267]; PRKCA [KEA; PMID 8663267]; PRKG1 [KEA; PMID 8663267]
- Phosphorylation at Ser162 by PRKCA [KEA; PMID 8663267]
- Binding partners, no direction known: ABCF3 [HPRD, SPIKE; PMID 16169070, 16713569]; BAG6 [HINT, Lit-BM-17; PMID 22779921, 21988832]; CTNNBL1 [HPRD, SPIKE; PMID 16189514, 16713569]; IGFBP5 [HPRD, SPIKE; PMID 10698186, 16713569]; PDLIM7 [HPRD, SPIKE; PMID 16189514, 16713569]; SGTA [HINT, HPRD, IntAct, Lit-BM-17, SPIKE; PMID 22779921, 25910212, 16189514, 21988832, 25416956, 16713569]; UBQLN4 [HINT, HPRD, Lit-BM-17, SPIKE; PMID 11162551, 16713569]; ZNF225 [KEGG]

Intercellular roles and location: ecm, extracellular, intracellular, ligand, secreted